Protoheme biosynthesis in Escherichia coli O139:H28 (strain E24377A / ETEC)

Class: Porphyrin-containing compound metabolism

Sub-pathway: protoheme from protoporphyrin-IX
Step 1 of 1: Ferrochelatase, gene hemH (EcE24377A_0515), UniProt A7ZIN5, EC 4.98.1.1
  heme b + 2 H(+) = protoporphyrin IX + Fe(2+) [RHEA:22584]
  Location: Cytoplasm
  Function: Catalyzes the ferrous insertion into protoporphyrin IX.
  Evidence for the pathway: by sequence model
